Organism: Corynebacterium glutamicum (strain ATCC 13032 / DSM 20300 / JCM 1318 / BCRC 11384 / CCUG 27702 / LMG 3730 / NBRC 12168 / NCIMB 10025 / NRRL B-2784 / 534)

Sub-pathway: glycine from L-serine
Step 1 of 1: Serine hydroxymethyltransferase, gene glyA (Cgl0996), UniProt Q93PM7, EC 2.1.2.1
  (6R)-5,10-methylene-5,6,7,8-tetrahydrofolate + glycine + H2O = (6S)-5,6,7,8-tetrahydrofolate + L-serine [RHEA:15481]
  Cofactors: pyridoxal 5'-phosphate
  Location: Cytoplasm
  Evidence for the pathway: by sequence model

Pathway: glycine biosynthesis (amino-acid biosynthesis) in Corynebacterium glutamicum (strain ATCC 13032 / DSM 20300 / JCM 1318 / BCRC 11384 / CCUG 27702 / LMG 3730 / NBRC 12168 / NCIMB 10025 / NRRL B-2784 / 534).
